Organism: Finegoldia magna (strain ATCC 29328 / DSM 20472 / WAL 2508) (Peptostreptococcus magnus)

Sub-pathway: CoA from (R)-pantothenate
Step 1 of 5: Type III pantothenate kinase, gene coaX (FMG_0990), UniProt B0S218, EC 2.7.1.33
  (R)-pantothenate + ATP = (R)-4'-phosphopantothenate + ADP + H(+) [RHEA:16373]
  Cofactors: NH4(+), K(+)
  Location: Cytoplasm
  Function: Catalyzes the phosphorylation of pantothenate (Pan), the first step in CoA biosynthesis.
  Evidence for the pathway: by sequence model
Step 4 of 5: Phosphopantetheine adenylyltransferase, gene coaD (FMG_0677), UniProt B0S155, EC 2.7.7.3
  (R)-4'-phosphopantetheine + ATP + H(+) = 3'-dephospho-CoA + diphosphate [RHEA:19801]
  Cofactors: Mg(2+)
  Location: Cytoplasm
  Evidence for the pathway: by sequence model

Pathway: coenzyme A biosynthesis (cofactor biosynthesis) in Finegoldia magna (strain ATCC 29328 / DSM 20472 / WAL 2508) (Peptostreptococcus magnus).
